Target: CUL4A
Organism: Homo sapiens
Identifier: Q13619
Protein name: Cullin-4A

Regulation collected from pathway and interaction resources:
1. CAND1 (Cullin-associated NEDD8-dissociated protein 1) inhibits CUL4A [HINT, HPRD, InnateDB, IntAct, Lit-BM-17, SPIKE; PMID 12504025, 12504026, 12609982, 15448697, 16964240, 17079684, 18606781, 19295130, 21145461, 21249194, 22405651, 22474075, 27203177, 19231300, 17145710]
2. NEDD8 (Ubiquitin-like protein NEDD8) inhibits CUL4A [ACSN, HINT, InnateDB, SPIKE; PMID 18805092, 19250909, 9694792, 10597293, 21145461, 19231300]
3. DTL (Denticleless protein homolog) activates CUL4A [HINT, InnateDB, SPIKE; PMID 16949367, 29424068, 33961781, 21145461, 19231300]
4. ABL1 (Tyrosine-protein kinase ABL1) activates CUL4A [SPIKE; PMID 19231300]
5. CHEK1 (Serine/threonine-protein kinase Chk1) acts on CUL4A [HPRD, PhosphoPoint; PMID 16137618]
6. NAE1+UBA3 complex activates CUL4A [SIGNOR; PMID 25504797]
7. FOXP3 (Forkhead box protein P3) regulates transcription of CUL4A [HTRIdb; PMID 20554955]
8. MYC (Myc proto-oncogene protein) regulates transcription of CUL4A [HTRIdb; PMID 18414489]
9. hsa-miR-665 targets the mRNA of CUL4A [miRTarBase; PMID 37507642]
10. hsa-miR-9 targets the mRNA of CUL4A [miRTarBase; PMID 26840256]
11. Small molecules without a cited paper, each acts on CUL4A: 134780, 216326, 5426 [CancerDrugsDB]
12. Binding partners, no direction known: CDKN1B [BioGRID, HPRD; PMID 19056892, 16537899]; COPS2 [BioGRID, HINT, Lit-BM-17; PMID 32493769, 25349427, 26976604, 27029275, 32047038, 33961781, 16964240, 18606781, 19295130, 21145461, 26186194]; COPS5 [HINT, InnateDB; PMID 12732143, 19615732, 22956996, 26976604, 27029275, 32047038, 33961781, 21145461]; COPS6 [HINT, InnateDB; PMID 19615732, 30945288, 33961781, 21145461]; CRBN [HINT, InnateDB; PMID 24292623, 27029275, 33961781, 21145461]; CUL4B [HINT, SPIKE; PMID 17041588, 30945288, 31973889, 33961781, 17145710]; DCAF1 [BioGRID, HINT, InnateDB; PMID 17630831, 16949367, 20870715, 22157821, 34595758, 21145461]; DCAF11 [HINT, InnateDB; PMID 16949367, 27203182, 30945288, 33961781, 21145461]; DCAF4 [HINT, InnateDB; PMID 30945288, 33961781, 21145461]; DCAF8 [HINT, InnateDB; PMID 16949367, 33961781, 21145461]; DDA1 [InnateDB, SPIKE; PMID 21145461, 16949367, 16964240]; DDB1 [BioGRID, HINT, HPRD, IntAct, Lit-BM-17, SPIKE; PMID 22342275, 15448697, 16473935, 16964240, 17041588, 17392787, 19966799, 20870715, 21113133, 22118460, 22157821, 26976604, 27203182, 30945288, 32140073, 34526721, 34595758, 35271311, 14739464, 10585395, 15811626, 16260596, 16678110, 16949367, 17079684, 17626091, 18593899, 18606781, 19287380, 19295130, 21145461, 22474075, 22910413, 22952844, 25349427, 25795299, 25982117, 26231201, 26613412, 27203177, 27294876, 17145710]; DDB2 [BioGRID, HINT, HPRD, InnateDB, IntAct, SPIKE; PMID 11564859, 12732143, 16473935, 16751180, 16949367, 17041588, 26496610, 30945288, 33961781, 18593899, 21145461, 15882621, 17145710]; ERCC8 [HINT, InnateDB; PMID 16751180, 16949367, 34526721, 21145461]; RBX1 [HINT, HPRD, Lit-BM-17, SPIKE; PMID 10230407, 15448697, 16964240, 19250909, 22157821, 26976604, 27203177, 27203182, 29958295, 30352932, 30945288, 33961781, 34595758, 18593899, 11861641, 12481031, 17452440, 19287380, 19295130, 22405651, 22474075, 16189514]; RNF7 [HINT, Lit-BM-17, SPIKE; PMID 10230407, 19250909, 33961781, 16189514]; UBXN7 [HINT, IntAct; PMID 18775313, 22466964]; WDTC1 [HINT, InnateDB; PMID 16949367, 30945288, 33961781, 21145461]

Intercellular roles and location: intracellular